Candidate Homo sapiens genes, from OCR of the figure and alias matching: RGL2, RGL1, RGL3

Caption: GA signaling pathway in rice and Arabidopsis. There are three GA receptors and five DELLA homologues in Arabidopsis, in contrast with the single-gene encoded GID1 and SLR1 in rice.
Paper: Plant ubiquitin-proteasome pathway and its role in gibberellin signaling. Feng Wang, et al. Cell Res. 2011 Sep;21(9):1286-1294. PMC3193469, F5
Pathway figure: GA signaling pathway in rice and Arabidopsis
